Type: chemical
Organism: Homo sapiens

Targets:
1. [this chemical] down-regulates the activity of F2RL1 by chemical inhibition. PMID 28445455

Regulator: 2-(6-Bromo-1,3-benzodioxol-5-yl)-N-(4-cyanophenyl)-1-[(1S)-1-cyclohexylethyl]benzimidazole-5-carboxamide
Identifier: CID:126961335